FLYWCH2 (Homo sapiens): relations recorded in Comparative Toxicogenomics Database
Pathway Commons computed the links between genes from records about chemicals. Many just mean that two genes share a chemical or a treatment in the cited papers.

FLYWCH2 has its expression controlled by PPARA [PMID 19710929].
FLYWCH2 has its state changed by OGA.
FLYWCH2 is affected by FR900359 [PMID 37730182]; aristolochic acid A [PMID 33212167]; benzo[a]pyrene [PMID 27901495]; caffeine [PMID 35688186]; enzyme inhibitor [PMID 23301498]; pirinixic acid [PMID 19710929]; potassium dichromate [PMID 23718831]; ribonucleotide; tetrahydropalmatine [PMID 20109541].